Csk: innate immunity interactions
Curated in InnateDB. Organism: Mus musculus.

- Phosphorylation of Csk by Csk (phosphorylation reaction; Csk as enzyme, Csk as enzyme target). in-gel kinase assay, fibroblast, embryonic fibroblast cell line, PMID 9234702